Rosmarinic Acid
Rattus norvegicus, Comparative Toxicogenomics Database, MeSH D000097123

Rosmarinic Acid results in decreased expression of protein:
- Acta2, Cd68, Fos, Hmgb1, Il1b, Il6, Mmp2, Mmp9, Mpo, Myd88, Tgfb1, Tlr4, Tnf (PMID 28789951)
- Nos2, Nos3 (PMID 25455894)

Rosmarinic Acid results in decreased expression of mRNA:
- Ccn2, Col1a1, Col3a1, Mmp2, Mmp9 (PMID 28789951)
- Il1b, Tnf (PMID 25455894)

Rosmarinic Acid results in decreased phosphorylation of protein:
- Jun, Map3k7, Mapk1, Mapk3, Mapk8, Mapk9, Rela (PMID 28789951)

Rosmarinic Acid affects the expression of protein:
- Crp, Il6, Pparg, Rela, Tnf (PMID 28744220)

Rosmarinic Acid affects the expression of mRNA:
- Pparg, Rela (PMID 28744220)

Rosmarinic Acid results in decreased activity of protein:
- Gpt (PMID 25455894)

Rosmarinic Acid results in increased expression of mRNA:
- Ogg1 (PMID 18996367)

Rosmarinic Acid affects the localization of protein:
- Rela (PMID 25455894)

Interactions in context:
- Rosmarinic Acid inhibits the reaction [TGFB1 protein results in increased expression of ACTA2 protein] (PMID 28789951)
- Rosmarinic Acid inhibits the reaction [Tramadol results in increased expression of AGER mRNA] (PMID 39848458)
- Rosmarinic Acid inhibits the reaction [Tramadol results in increased expression of ATF4 mRNA] (PMID 39848458)
- Rosmarinic Acid inhibits the reaction [Tramadol results in increased expression of BAX mRNA] (PMID 39848458)
- Rosmarinic Acid inhibits the reaction [Tramadol results in increased expression of BAX protein] (PMID 39848458)
- Rosmarinic Acid inhibits the reaction [Tramadol results in decreased expression of BCL2 mRNA] (PMID 39848458)
- Rosmarinic Acid inhibits the reaction [Tramadol results in decreased expression of BCL2 protein] (PMID 39848458)
- Rosmarinic Acid inhibits the reaction [Tramadol results in decreased expression of BCL2L1 mRNA] (PMID 39848458)
- Rosmarinic Acid inhibits the reaction [Tramadol results in decreased expression of BCL2L1 protein] (PMID 39848458)
- Rosmarinic Acid inhibits the reaction [Malathion results in increased expression of BIRC5 protein] (PMID 34262720)
- Rosmarinic Acid inhibits the reaction [Doxorubicin results in increased expression of CASP3 protein] (PMID 28815802)
- Rosmarinic Acid inhibits the reaction [Tramadol results in increased expression of CASP3 mRNA] (PMID 39848458)
- Rosmarinic Acid inhibits the reaction [Tramadol results in increased expression of CASP3 protein] (PMID 39848458)
- Rosmarinic Acid inhibits the reaction [TGFB1 protein results in increased expression of CCN2 protein] (PMID 28789951)
- Rosmarinic Acid inhibits the reaction [TGFB1 protein results in increased expression of CCND1 protein] (PMID 28789951)
- Rosmarinic Acid inhibits the reaction [TGFB1 protein results in increased expression of COL1A1 mRNA] (PMID 28789951)
- Rosmarinic Acid inhibits the reaction [TGFB1 protein results in increased expression of COL3A1 mRNA] (PMID 28789951)
- 2-chloro-5-nitrobenzanilide inhibits the reaction [Rosmarinic Acid affects the expression of CRP protein] (PMID 28744220)
- T 0070907 inhibits the reaction [Rosmarinic Acid affects the expression of CRP protein] (PMID 28744220)
- Rosmarinic Acid inhibits the reaction [TGFB1 protein results in increased expression of DES protein] (PMID 28789951)
- Rosmarinic Acid inhibits the reaction [Tramadol results in increased expression of EIF2AK3 mRNA] (PMID 39848458)
- Rosmarinic Acid inhibits the reaction [Tramadol results in increased expression of EIF2S1 mRNA] (PMID 39848458)
- Rosmarinic Acid inhibits the reaction [Tramadol results in increased activity of GPT protein] (PMID 39848458)
- Rosmarinic Acid inhibits the reaction [Tramadol results in increased expression of HAVCR1 protein] (PMID 39848458)
- Rosmarinic Acid inhibits the reaction [Tramadol results in increased expression of IL1B mRNA] (PMID 39848458)
- Rosmarinic Acid inhibits the reaction [Tramadol results in increased expression of IL1B protein] (PMID 39848458)
- 2-chloro-5-nitrobenzanilide inhibits the reaction [Rosmarinic Acid affects the expression of IL6 protein] (PMID 28744220)
- T 0070907 inhibits the reaction [Rosmarinic Acid affects the expression of IL6 protein] (PMID 28744220)
- Rosmarinic Acid inhibits the reaction [Malathion results in increased expression of KIT protein] (PMID 34262720)
- Rosmarinic Acid inhibits the reaction [Tramadol results in increased expression of NFKB1 mRNA] (PMID 39848458)
- Rosmarinic Acid inhibits the reaction [Tramadol results in increased expression of NLRP3 mRNA] (PMID 39848458)
- Rosmarinic Acid inhibits the reaction [Doxorubicin results in increased expression of NOS2 protein] (PMID 28815802)
- Rosmarinic Acid inhibits the reaction [Tramadol results in decreased expression of NPHS1 protein] (PMID 39848458)
- Rosmarinic Acid inhibits the reaction [Tramadol results in increased expression of PARP1 mRNA] (PMID 39848458)
- 2-chloro-5-nitrobenzanilide inhibits the reaction [Rosmarinic Acid affects the expression of PPARG mRNA] (PMID 28744220)
- 2-chloro-5-nitrobenzanilide inhibits the reaction [Rosmarinic Acid affects the expression of PPARG protein] (PMID 28744220)
- T 0070907 inhibits the reaction [Rosmarinic Acid affects the expression of PPARG mRNA] (PMID 28744220)
- T 0070907 inhibits the reaction [Rosmarinic Acid affects the expression of PPARG protein] (PMID 28744220)
- 2-chloro-5-nitrobenzanilide inhibits the reaction [Rosmarinic Acid affects the expression of RELA mRNA] (PMID 28744220)
- 2-chloro-5-nitrobenzanilide inhibits the reaction [Rosmarinic Acid affects the expression of RELA protein] (PMID 28744220)
- T 0070907 inhibits the reaction [Rosmarinic Acid affects the expression of RELA mRNA] (PMID 28744220)
- T 0070907 inhibits the reaction [Rosmarinic Acid affects the expression of RELA protein] (PMID 28744220)
- Rosmarinic Acid inhibits the reaction [Malathion results in decreased expression of SFTPB protein] (PMID 34262720)
- Rosmarinic Acid inhibits the reaction [TGFB1 protein results in increased expression of VIM protein] (PMID 28789951)
- 2-chloro-5-nitrobenzanilide inhibits the reaction [Rosmarinic Acid affects the expression of TNF protein] (PMID 28744220)
- Rosmarinic Acid inhibits the reaction [Doxorubicin results in increased expression of TNF protein] (PMID 28815802)
- Rosmarinic Acid inhibits the reaction [Tramadol results in increased expression of TNF mRNA] (PMID 39848458)
- Rosmarinic Acid inhibits the reaction [Tramadol results in increased expression of TNF protein] (PMID 39848458)
- T 0070907 inhibits the reaction [Rosmarinic Acid affects the expression of TNF protein] (PMID 28744220)

Effects on cell and tissue processes:
- Rosmarinic Acid inhibits the reaction [Tramadol results in increased alkaline phosphatase activity], in Serum (PMID 39848458)
- Rosmarinic Acid inhibits the reaction [Tramadol results in increased apoptotic chromosome condensation], in Hepatocytes (PMID 39848458)
- 2-chloro-5-nitrobenzanilide inhibits the reaction [Rosmarinic Acid results in decreased apoptotic process], in Myocytes, Cardiac (PMID 28744220)
- Rosmarinic Acid results in decreased apoptotic process, in Myocytes, Cardiac (PMID 28744220)
- T 0070907 inhibits the reaction [Rosmarinic Acid results in decreased apoptotic process], in Myocytes, Cardiac (PMID 28744220)
- Rosmarinic Acid inhibits the reaction [[Tramadol affects creatinine metabolic process] which results in increased abundance of Creatinine], in Serum (PMID 39848458)
- Rosmarinic Acid inhibits the reaction [[Tramadol results in increased detection of oxidative stress] which results in decreased abundance of Glutathione], in Liver (PMID 39848458)
- Rosmarinic Acid inhibits the reaction [[Tramadol results in increased detection of oxidative stress] which results in decreased abundance of Glutathione], in Kidney (PMID 39848458)
- Rosmarinic Acid inhibits the reaction [[Tramadol results in increased detection of oxidative stress] which results in increased abundance of Malondialdehyde], in Liver (PMID 39848458)
- Rosmarinic Acid inhibits the reaction [[Tramadol results in increased detection of oxidative stress] which results in increased abundance of Malondialdehyde], in Kidney (PMID 39848458)
- Rosmarinic Acid inhibits the reaction [[Tramadol results in increased DNA modification] which results in increased abundance of 8-Hydroxy-2'-Deoxyguanosine], in Liver (PMID 39848458)
- Rosmarinic Acid results in increased glutathione biosynthetic process, in Liver (PMID 25455894)
- Rosmarinic Acid inhibits the reaction [Doxorubicin results in increased glutathione metabolic process], in Prosencephalon (PMID 28815802)
- Rosmarinic Acid inhibits the reaction [[Doxorubicin results in increased glutathione metabolic process] which results in decreased abundance of Glutathione], in Prosencephalon (PMID 28815802)
- Rosmarinic Acid inhibits the reaction [Tramadol results in decreased glutathione peroxidase activity], in Kidney (PMID 39848458)
- Rosmarinic Acid inhibits the reaction [Tramadol results in decreased glutathione peroxidase activity], in Liver (PMID 39848458)
- Rosmarinic Acid inhibits the reaction [[Tramadol results in increased L-alanine:2-oxoglutarate aminotransferase activity] which results in increased activity of GPT protein], in Serum (PMID 39848458)
- Rosmarinic Acid inhibits the reaction [Tramadol results in increased L-aspartate:2-oxoglutarate aminotransferase activity], in Serum (PMID 39848458)
- Rosmarinic Acid inhibits the reaction [Tramadol results in increased leukocyte migration involved in inflammatory response], in Liver (PMID 39848458)
- Rosmarinic Acid inhibits the reaction [Tramadol results in increased leukocyte migration involved in inflammatory response], in Kidney (PMID 39848458)
- Rosmarinic Acid results in decreased lipid catabolic process, in Liver (PMID 25455894)
- Rosmarinic Acid inhibits the reaction [Doxorubicin results in increased lipid oxidation], in Prosencephalon (PMID 28815802)
- Rosmarinic Acid inhibits the reaction [[Doxorubicin results in increased lipid oxidation] which results in increased abundance of Malondialdehyde], in Prosencephalon (PMID 28815802)
- Rosmarinic Acid results in decreased lipid oxidation, in Liver (PMID 28789951)
- [Rosmarinic Acid results in decreased lipid oxidation] which results in decreased abundance of Malondialdehyde, in Liver (PMID 28789951)
- Rosmarinic Acid inhibits the reaction [Malathion results in increased mast cell migration], in Lung (PMID 34262720)
- Rosmarinic Acid inhibits the reaction [Tramadol results in increased necrotic cell death], in Hepatocytes (PMID 39848458)
- Rosmarinic Acid inhibits the reaction [Tramadol results in increased necrotic cell death], in Kidney Tubules, Epithelial Cells (PMID 39848458)
- Rosmarinic Acid inhibits the reaction [Doxorubicin results in increased neurotransmitter metabolic process], in Prosencephalon (PMID 28815802)
- Rosmarinic Acid inhibits the reaction [[Doxorubicin results in increased neurotransmitter metabolic process] which results in decreased abundance of Dopamine], in Prosencephalon (PMID 28815802)
- Rosmarinic Acid inhibits the reaction [[Doxorubicin results in increased neurotransmitter metabolic process] which results in decreased abundance of Norepinephrine], in Prosencephalon (PMID 28815802)
- Rosmarinic Acid inhibits the reaction [[Doxorubicin results in increased neurotransmitter metabolic process] which results in decreased abundance of Serotonin], in Prosencephalon (PMID 28815802)
- Rosmarinic Acid results in decreased nitric oxide biosynthetic process, in Liver (PMID 25455894)
- Rosmarinic Acid inhibits the reaction [Malathion results in increased positive regulation of acute inflammatory response], in Lung (PMID 34262720)
- Rosmarinic Acid results in decreased positive regulation of collagen biosynthetic process, in Liver (PMID 28789951)
- Rosmarinic Acid inhibits the reaction [TGFB1 protein results in increased positive regulation of hepatic stellate cell activation], in Hepatic Stellate Cells, Cells, Cultured (PMID 28789951)
- Rosmarinic Acid results in decreased positive regulation of NF-kappaB transcription factor activity, in Liver (PMID 28789951)
- Rosmarinic Acid results in decreased positive regulation of p38MAPK cascade, in Liver (PMID 28789951)
- Rosmarinic Acid results in decreased positive regulation of transforming growth factor beta receptor signaling pathway, in Liver (PMID 28789951)
- Rosmarinic Acid results in decreased protein modification process, in Liver (PMID 25455894)
- Rosmarinic Acid inhibits the reaction [TGFB1 protein results in increased SMAD protein signal transduction], in Hepatic Stellate Cells, Cells, Cultured (PMID 28789951)
- Rosmarinic Acid results in decreased SMAD protein signal transduction, in Liver (PMID 28789951)
- Rosmarinic Acid inhibits the reaction [Tramadol results in decreased superoxide dismutase activity], in Kidney (PMID 39848458)
- Rosmarinic Acid inhibits the reaction [Tramadol results in decreased superoxide dismutase activity], in Liver (PMID 39848458)
- Rosmarinic Acid inhibits the reaction [[Tramadol affects urea metabolic process] which results in increased abundance of Urea], in Serum (PMID 39848458)
